Regulon: YrdX regulon
Species: Rhizobium leguminosarum bv. viciae 3841
Database: RegPrecise 3
Regulator family: GntR/MocR
Regulator locus tag: RL1422
Regulog: YrdX - Rhizobiales
Regulator type: Transcription factor
Size: 8 genes in 2 operons
Method: comparative genomics reconstruction; positions are relative to the first gene's start codon

Regulated operons:
Operon COG5349
  Site: ATTGAATG-(14)-ATTGATTG at -65 (score 7.3)
  COG5349 (RL1423): conserved hypothetical protein in cyt c oxidase gene clusters
Operon PF02635-COG388-COG2516-COG3153-COG2144-COG438 (RfaG)-AZC_0067
  Sites: ATTGACGA-(3)-ATTGAATG at -227 (score 6.3); TTTGATTG-(4)-ATTGAATG at -129 (score 7.1); ATTGAATG-(13)-TTTGACTG at -117 (score 7.1); CTGGCATG-(9)-ATTGGATG at -69 (score 6.2)
  PF02635 (RL0661): probable GTP cyclohydrolase II/ATPase/Sulphur relay, DsrE/F-like protein
  COG388 (RL0660): Nitrilase/cyanide hydratase and apolipoprotein N-acyltransferase (EC 3.5.5.7)
  COG2516 (RL0659): Biotin synthase-related radical SAM domain protein
  COG3153 (RL0658): GCN5-related N-acetyltransferase
  COG2144 (RL0657): AIR synthase related protein/Selenophosphate synthetase-related
  COG438 (RfaG) (RL0656): Glycosyltransferase
  AZC_0067 (RL0655): NAD/NADP transhydrogenase alpha subunit
